# (S)-ureidoglycine:glyoxylate aminotransferase
KEGG reaction R10908

Equation
(S)-Ureidoglycine + Glyoxylate <=> Glycine + Oxalureate

Compounds
- Glycine (C00037, C2H5NO2)
- Glyoxylate (C00048, C2H2O3)
- Oxalureate (C00802, C3H4N2O4)
- (S)-Ureidoglycine (C02091, C3H7N3O3)

Substrate-product pairs
- Glycine / Glyoxylate (RC00018)
- Oxalureate / (S)-Ureidoglycine (RC03305)

Pathways
- Purine metabolism (map00230)
- Metabolic pathways (map01100)

Enzymes
- (S)-ureidoglycine---glyoxylate transaminase (EC 2.6.1.112)

Orthologs
- (S)-ureidoglycine---glyoxylate transaminase (pucG, K00839)

Comment
- (S)-ureidoglycine-glyoxylate aminotransferase

Cross-references
- RHEA: 33870
